One subsystem of Chang2011_MetabolicNetworkReconstruction_ChlamydomonasReinhardtii (BioModels MODEL1106200000), a genome-scale metabolic model of Chlamydomonas reinhardtii: 12 reactions.

1. spectral decomposition of solar light measured from Earth's surface
   photon (380 to 750 nm, visible spectrum) [extra-organism] -> 4.26984e-05 photon (281 to 306 nm, UVB) [cytosol] + 0.0882531 photon (406 to 454 nm, indigo/blue) [thylakoid Lumen] + 0.187391 photon (378 to 482 nm, violet/blue) [thylakoid Lumen] + 0.114958 photon (417 to 472 nm, indigo/blue) [chloroplast] + 0.195815 photon (451 to 526 nm, blue/green) [eyespot] + 0.185664 photon (608 to 666 nm, orange/red) [chloroplast] + 0.0836165 photon (659 to 684 nm, red) [thylakoid Lumen] + 0.0944049 photon (662 to 691 nm, red) [thylakoid Lumen]

2. spectral decomposition of solar light measured from outer space
   photon (380 to 750 nm, visible spectrum) [extra-organism] -> 0.00912663 photon (281 to 306 nm, UVB) [cytosol] + 0.107054 photon (406 to 454 nm, indigo/blue) [thylakoid Lumen] + 0.224062 photon (378 to 482 nm, violet/blue) [thylakoid Lumen] + 0.133592 photon (417 to 472 nm, indigo/blue) [chloroplast] + 0.209677 photon (451 to 526 nm, blue/green) [eyespot] + 0.171752 photon (608 to 666 nm, orange/red) [chloroplast] + 0.0728979 photon (659 to 684 nm, red) [thylakoid Lumen] + 0.0843155 photon (662 to 691 nm, red) [thylakoid Lumen]

3. spectral decomposition of 60W incandescent light bulb
   photon (380 to 750 nm, visible spectrum) [extra-organism] -> 1.65225e-05 photon (281 to 306 nm, UVB) [cytosol] + 0.00999388 photon (406 to 454 nm, indigo/blue) [thylakoid Lumen] + 0.0246023 photon (378 to 482 nm, violet/blue) [thylakoid Lumen] + 0.0162762 photon (417 to 472 nm, indigo/blue) [chloroplast] + 0.053691 photon (451 to 526 nm, blue/green) [eyespot] + 0.229913 photon (608 to 666 nm, orange/red) [chloroplast] + 0.127541 photon (659 to 684 nm, red) [thylakoid Lumen] + 0.152917 photon (662 to 691 nm, red) [thylakoid Lumen]

4. spectral decomposition of 18W warm white fluorescent light bulb
   photon (380 to 750 nm, visible spectrum) [extra-organism] -> 0.0226083 photon (281 to 306 nm, UVB) [cytosol] + 0.152956 photon (406 to 454 nm, indigo/blue) [thylakoid Lumen] + 0.231224 photon (378 to 482 nm, violet/blue) [thylakoid Lumen] + 0.152106 photon (417 to 472 nm, indigo/blue) [chloroplast] + 0.110378 photon (451 to 526 nm, blue/green) [eyespot] + 0.159332 photon (608 to 666 nm, orange/red) [chloroplast] + 0.0351273 photon (659 to 684 nm, red) [thylakoid Lumen] + 0.037872 photon (662 to 691 nm, red) [thylakoid Lumen]

5. spectral decomposition of 215W cool white fluorescent light bulb
   photon (380 to 750 nm, visible spectrum) [extra-organism] -> 9.86916e-05 photon (281 to 306 nm, UVB) [cytosol] + 0.0979155 photon (406 to 454 nm, indigo/blue) [thylakoid Lumen] + 0.15074 photon (378 to 482 nm, violet/blue) [thylakoid Lumen] + 0.107797 photon (417 to 472 nm, indigo/blue) [chloroplast] + 0.111377 photon (451 to 526 nm, blue/green) [eyespot] + 0.194659 photon (608 to 666 nm, orange/red) [chloroplast] + 0.0307226 photon (659 to 684 nm, red) [thylakoid Lumen] + 0.0313578 photon (662 to 691 nm, red) [thylakoid Lumen]

6. spectral decomposition of metal halide lamp
   photon (380 to 750 nm, visible spectrum) [extra-organism] -> 0.12093 photon (406 to 454 nm, indigo/blue) [thylakoid Lumen] + 0.191655 photon (378 to 482 nm, violet/blue) [thylakoid Lumen] + 0.134004 photon (417 to 472 nm, indigo/blue) [chloroplast] + 0.190838 photon (451 to 526 nm, blue/green) [eyespot] + 0.119049 photon (608 to 666 nm, orange/red) [chloroplast] + 0.0401929 photon (659 to 684 nm, red) [thylakoid Lumen] + 0.0452113 photon (662 to 691 nm, red) [thylakoid Lumen]

7. spectral decomposition of high pressure sodium lamp
   photon (380 to 750 nm, visible spectrum) [extra-organism] -> 0.0151965 photon (406 to 454 nm, indigo/blue) [thylakoid Lumen] + 0.0328055 photon (378 to 482 nm, violet/blue) [thylakoid Lumen] + 0.02772 photon (417 to 472 nm, indigo/blue) [chloroplast] + 0.0581938 photon (451 to 526 nm, blue/green) [eyespot] + 0.242893 photon (608 to 666 nm, orange/red) [chloroplast] + 0.0514568 photon (659 to 684 nm, red) [thylakoid Lumen] + 0.0536969 photon (662 to 691 nm, red) [thylakoid Lumen]

8. spectral decomposition of growth room
   photon (380 to 750 nm, visible spectrum) [extra-organism] -> 4.11266e-05 photon (281 to 306 nm, UVB) [cytosol] + 0.0754123 photon (406 to 454 nm, indigo/blue) [thylakoid Lumen] + 0.117406 photon (378 to 482 nm, violet/blue) [thylakoid Lumen] + 0.0830332 photon (417 to 472 nm, indigo/blue) [chloroplast] + 0.0941283 photon (451 to 526 nm, blue/green) [eyespot] + 0.20333 photon (608 to 666 nm, orange/red) [chloroplast] + 0.0570026 photon (659 to 684 nm, red) [thylakoid Lumen] + 0.0643077 photon (662 to 691 nm, red) [thylakoid Lumen]

9. spectral decomposition of white LED
   photon (380 to 750 nm, visible spectrum) [extra-organism] -> 0.000222204 photon (281 to 306 nm, UVB) [cytosol] + 0.00711767 photon (406 to 454 nm, indigo/blue) [thylakoid Lumen] + 0.0459156 photon (378 to 482 nm, violet/blue) [thylakoid Lumen] + 0.0273521 photon (417 to 472 nm, indigo/blue) [chloroplast] + 0.151853 photon (451 to 526 nm, blue/green) [eyespot] + 0.256809 photon (608 to 666 nm, orange/red) [chloroplast] + 0.0703213 photon (659 to 684 nm, red) [thylakoid Lumen] + 0.0753153 photon (662 to 691 nm, red) [thylakoid Lumen]

10. spectral decomposition of red LED array (653nm)
   photon (380 to 750 nm, visible spectrum) [extra-organism] -> 0.870291 photon (608 to 666 nm, orange/red) [chloroplast] + 0.274325 photon (659 to 684 nm, red) [thylakoid Lumen] + 0.195494 photon (662 to 691 nm, red) [thylakoid Lumen]

11. spectral decomposition of red LED (674nm)
   photon (380 to 750 nm, visible spectrum) [extra-organism] -> 0.265728 photon (608 to 666 nm, orange/red) [chloroplast] + 0.660147 photon (659 to 684 nm, red) [thylakoid Lumen] + 0.725321 photon (662 to 691 nm, red) [thylakoid Lumen]

12. spectral decomposition of an optimized LED for growth
   photon (380 to 750 nm, visible spectrum) [extra-organism] -> 0.220794 photon (608 to 666 nm, orange/red) [chloroplast] + 0.638343 photon (659 to 684 nm, red) [thylakoid Lumen] + 0.733622 photon (662 to 691 nm, red) [thylakoid Lumen]

Subsystem: Spectral decomposition